Possible Homo sapiens genes, matched automatically to the figure's text: HK2, KCNA5, KIF2A, KLK2, HOOK2, CPT1B, PKM, PKLR, GABPA, NFE2L2, S100A4, ATL1, AIFM2, SARDH, SDHB, SORD, SDS, DECR1, GPX4

Caption: Mechanisms of interaction between glucose metabolism and ferroptosis. The figure outlines how key glucose utilization pathways—glycolysis, the PPP, and the TCA cycle—modulate the core components of ferroptosis. Glycolysis influences ferroptosis bidirectionally by producing lactate (which can activate antioxidant defenses) and supplying substrates for the NADPH-generating PPP. The PPP is critical for producing NADPH to sustain the glutathione (GSH)-GPX4 and FSP1-CoQH2 antioxidant axes. The TCA cycle affects mitochondrial ROS production and provides metabolites that can regulate ferroptosis-related signaling (e.g., α-KG, succinate). α-KG: α-Ketoglutarate; Acetyl-CoA: Acetyl–coenzyme A; CoQ10: Coenzyme Q10; CoQH2: Ubiquinol; CPT1: Carnitine palmitoyltransferase 1; F-6-P: Fructose 6-phosphate; FAO: Fatty acid oxidation; G-6-P: Glucose 6-phosphate; GLS: Glutaminase; GPX4: GSH peroxidase 4; HIF-1α: Hypoxia inducible factor-1α; FSP1: Ferroptosis suppressor protein 1; IDH: Isocitrate dehydrogenase; NADPH: Nicotinamide adenine dinucleotide phosphate; OXPHOS: Oxidative phosphorylation; PDH: Pyruvate dehydrogenase; PKM2: Pyruvate kinase M2; PPP: Pentose phosphate pathway; ROS: Reactive oxygen species; SDH: Succinate dehydrogenase; TCA: Tricarboxylic acid. Drawn by Figdraw
Paper: Ferroptosis-driven metabolic reprogramming in macrophages: Reshaping glucose utilization landscapes. Yasheng Deng, et al. Chin Med J (Engl). 2026 Mar 17;139(9). PMC13120629, F3
Pathway figure: Interaction between glucose metabolism and ferroptosis
